Carbaryl degradation pathway (EAWAG Biocatalysis/Biodegradation Database)

Carbaryl, a wide-spectrum, moderately to very toxic, N-methylcarbamate insecticide, controls over 100 species of insects. Current study shows it can produce adverse effects in humans by skin contact, inhalation, or ingestion. Carbaryl can also be harmful to human organ(s). Ingestion of carbaryl affects the lungs, kidneys, and liver.
The carbaryl pathway is described by Vandana et al., (2005). Pseudomonas sp. strains C4, C5, and C6 utilize carbaryl as the sole source of carbon and energy. The metabolic pathway of carbaryl starts from 1-naphthol to 1,2-dihydroxynaphthalene and then into the napthalene pathway for degradation into intermediary metabolism.
Organisms known to start this pathway: Pseudomonas sp. C4, C5 and C6.

Reactions in order from the starting compound:
1. carbaryl hydrolase (EC 3.5.1.-): Carbaryl + H2O => Methylamine + 1-Naphthol + CO2; rule bt0389: Phenylcarbamate derivative to Phenol derivative + Amine; reference: Swetha VP, Phale PS. Appl Environ Microbiol (2005) 71(10): 5951-6.
2. 1-naphthol hydroxylase (EC 1.14.13.-): 1-Naphthol + NADPH + O2 => 1,2-Dihydroxynaphthalene + NADP+ + OH-; rule bt0014: 1-Hydroxy-2-unsubstituted aromatic to 1,2-Dihydroxyaromatic; reference: Swetha VP, Phale PS. Appl Environ Microbiol (2005) 71(10): 5951-6.

Text map:
                                Carbaryl
                      Pseudomonas sp. C4, C5 and C6
                                    |
                                    |
                                    | carbaryl
                                    | hydrolase
                                    |
                                    v
                      1-Naphthol    +    Methylamine
                           |                  |
                           |                  |
                1-naphthol |                  |
               hydroxylase |                  v
                           |                to the
                           v              Glyphosate
                1,2-Dihydroxynaphthalene   Pathway
                           |
                           |
                           |
                           v
                         to the
                       Naphthalene
                         Pathway